MNXR186931: cysteinylglycine-S-conjugate dipeptidase

Reaction: glycine + S-(methylmercury)-L-cysteine = S-(methylmercury)-L-cysteinylglycine + H2O
Mass and charge balanced.
EC numbers: 3.4.13.23 (cysteinylglycine-S-conjugate dipeptidase)

The same reaction in each source database:
- MetaCyc RXN-19603: S-(methylmercury)-L-cysteinylglycine + H2O => S-(methylmercury)-L-cysteine + glycine
- ModelSEED rxn46539: H2O + S-(methylmercury)-L-cysteinylglycine = Glycine + S-(methylmercury)-L-cysteine
